A biochemical reaction

Equation:
(S)-Allantoin + H2O <=> Allantoate

Compounds:
- H2O (C00001, H2O)
- Allantoate (C00499, C4H8N4O4)
- (S)-Allantoin (C02350, C4H6N4O3)

Substrate-product pairs:
- Allantoate / (S)-Allantoin (RC00680)

Pathways:
- Purine metabolism (map00230)
- Metabolic pathways (map01100)
- Microbial metabolism in diverse environments (map01120)

Modules:
- Purine degradation, xanthine => urea (M00546)

Name of this reaction: (S)-allantoin amidohydrolase
KEGG reaction R02425

Enzymes:
- allantoinase (EC 3.5.2.5)

Orthologs:
- allantoinase (allB, K01466): budding yeast DAL1; Arabidopsis ALN; E. coli allB
- allantoinase (hpxB, K16842)

Cross-references:
- RHEA: 17032
